MNXR110407: dTDP-beta-L-4-epi-vancosamine 4-ketoreductase

Reaction: dTDP-beta-L-4-epi-vancosamine + NADP(+) = dTDP-L-4-oxovancosamine + NADPH
Mass and charge balanced.
Compounds:
- dTDP-beta-L-4-epi-vancosamine (MNXM11463; chebi:75957), C17H28N3O13P2, charge -1, SMILES CC1=CN([C@H]2C[C@H](O)[C@@H](COP(=O)([O-])OP(=O)([O-])O[C@@H]3C[C@](C)([NH3+])[C@@H](O)[C@H](C)O3)O2)C(=O)NC1=O
- NADP(+) (MNXM5; chebi:58349), C21H25N7O17P3, charge -3, SMILES NC(=O)C1=CC=C[N+]([C@@H]2O[C@H](COP(=O)([O-])OP(=O)([O-])OC[C@H]3O[C@@H](N4C=NC5=C4N=CN=C5N)[C@H](OP(=O)([O-])[O-])[C@@H]3O)[C@@H](O)[C@H]2O)=C1
- dTDP-L-4-oxovancosamine (MNXM5731; chebi:32334), C17H27N3O13P2, charge 0, SMILES CC1=CN([C@H]2C[C@H](O)[C@@H](COP(=O)(O)OP(=O)(O)O[C@@H]3C[C@](C)(N)C(=O)[C@H](C)O3)O2)C(=O)NC1=O
- NADPH (MNXM738702; chebi:57783), C21H26N7O17P3, charge -4, SMILES NC(=O)C1=CN([C@@H]2O[C@H](COP(=O)([O-])OP(=O)([O-])OC[C@H]3O[C@@H](N4C=NC5=C4N=CN=C5N)[C@H](OP(=O)([O-])[O-])[C@@H]3O)[C@@H](O)[C@H]2O)C=CC1
EC numbers: 1.1.1

The same reaction in each source database:
- KEGG R06629: dTDP-L-4-oxovancosamine + NADPH + H+ <=> dTDP-L-epivancosamine + NADP+
- MetaCyc RXN-15225 (dTDP-beta-L-4-epi-vancosamine 4-ketoreductase): dTDP-beta-L-4-epi-vancosamine + NADP+ <= dTDP-2,3,6-trideoxy-3-C-methyl-3-amino-4-dehydro-alpha-D-gulose + NADPH + H+
- ModelSEED rxn04478 (R06629; dTDP-beta-L-4-epi-vancosamine 4-ketoreductase): NADPH + H+ + dTDP-L-4-oxovancosamine = NADP + dTDP-L-epivancosamine
